Cancer Cell Metabolism: One Hallmark, Many Faces
Cancer Cell Metabolism: One Hallmark, Many Faces. Jason R. Cantor, et al. Cancer Discov. ;2(10):881-898. PMC3491070

A. The PI3K/Akt axis can be activated downstream of RTK activation or as a downstream effector of activated Ras. PTEN is a negative regulator of the PI3K/Akt pathway. mTORC1 can become activated upon Akt-mediated phosphorylation of either of two mTORC1 inhibitors: TSC2 (part of the TSC1-TSC2 complex) or PRAS40. Conversely, mTORC1 activity can be suppressed through AMPK-mediated phosphorylation of either TSC2 or RAPTOR. Finally, amino acids can activate mTORC1 by modulating the nucleotide loading states of Rag GTPases, which form obligate heterodimers consisting of RagA or RagB with Rag C or Rag D. Further description of amino acid-dependent activation of mTORC1 and the additional molecular components of this pathway are reviewed elsewhere (). AMPK itself is activated by the upstream kinase LKB1. Among the downstream targets of mTORC1-dependent translation are the transcription factors HIF-1, Myc, and SREBP-1.HIF-1 stabilization is repressed by VHL under normoxic conditions. p53 also has a multifaceted role in metabolic control, which includes involvement in a positive feedback loop with AMPK.RTK – receptor tyrosine kinase. PTEN – phosphatase and tensin homolog. PI3K – phosphatidylinositol-3-phosphate kinase. LKB1 – liver kinase B1. AMPK – AMP-activated protein kinase. TSC – tuberous sclerosis complex. mTOR – mechanistic target of rapamycin. VHL – von Hippel-Lindau. SREBP – sterol regulatory element-binding protein. HIF – hypoxia-inducible factor.B. HIF induces the expression of various glucose transporters and glycolytic enzymes, and promotes the flux of pyruvate to lactate. Myc affects glucose metabolism in a similar manner to HIF. Additionally, Myc stimulates the expression of glutamine transporters, and promotes mitochondrial biogenesis and entry of glutamine carbon into the TCA cycle. SREBP-1 induces the expression of several genes involved in fatty acid synthesis. p53 affects glucose metabolism through repression of glucose transporters and glycolytic activity, while also transcriptionally promoting oxidative phosphorylation. Akt promotes membrane translocation of glucose transporters and the activation of various glycolytic and fatty acid synthesis enzymes.Dashed arrow: transcription-mediated effectC. Various components of the signaling and transcriptional network can genetically behave as oncogenes (red) or tumor suppressors (green) which enable deregulation of the metabolic regulation depicted in (B).

Possible Homo sapiens genes, matched automatically to the figure's text: CRTC1, KRAS, NRAS, PIK3R5, MYC, MTOR, VHL, HRAS, RRAGA, PIK3CD, AKT3, PIK3CG, RPTOR, PTEN, PIK3CB, PIK3R4, PIK3R3, ARNT2, ARNT, PRKAG1, HIF3A, HIF1A, TSC2, STK11, EPAS1, TSC1, PRKAB1, PRKAG2, PRKAA2, TP53, PRKAB2, PIK3R6, PRKAG3, PIK3CA, AKT2, PRKAA1, AKT1
